Relations of Homo sapiens MYBPC2 in Comparative Toxicogenomics Database, through Pathway Commons
Gene-to-gene relations here were derived automatically, often by joining two papers through a shared chemical. They need not mean that one gene acts on the other.

MYBPC2 has its expression controlled by NOG [PMID 27188386].
MYBPC2 is affected by N(alpha)-methyl-L-tryptophan [PMID 31054353]; aflatoxin B1 [PMID 30157460]; aristolochic acid A [PMID 33212167]; benzo[a]pyrene [PMID 27901495]; cadmium atom [PMID 24376830]; dorsomorphin [PMID 27188386]; doxorubicin [PMID 29803840]; entinostat [PMID 26272509, 27188386]; ethyl methanesulfonate [PMID 23649840]; methyl methanesulfonate [PMID 23649840].